Pyridoxine 5'-phosphate biosynthesis in Caulobacter sp. (strain K31)

Class: Cofactor biosynthesis

Sub-pathway: pyridoxine 5'-phosphate from D-erythrose 4-phosphate
Step 5 of 5: Pyridoxine 5'-phosphate synthase, gene pdxJ (Caul_1733), UniProt B0T3H6, EC 2.6.99.2
  3-amino-2-oxopropyl phosphate + 1-deoxy-D-xylulose 5-phosphate = pyridoxine 5'-phosphate + phosphate + 2 H2O + H(+) [RHEA:15265]
  Location: Cytoplasm
  Function: Catalyzes the complicated ring closure reaction between the two acyclic compounds 1-deoxy-D-xylulose-5-phosphate (DXP) and 3-amino-2-oxopropyl phosphate (1-amino-acetone-3-phosphate or AAP) to form pyridoxine 5'-phosphate (PNP) and inorganic phosphate.
  Evidence for the pathway: by sequence model
